Relations of Homo sapiens MIRLET7E in Comparative Toxicogenomics Database, through Pathway Commons

MIRLET7E is affected by 17beta-estradiol [PMID 30328349]; 17beta-hydroxy-5alpha-androstan-3-one [PMID 25846647]; Licochalcone B [PMID 33647349]; N-acetylsphingosine [PMID 20145152]; acrolein [PMID 24812010]; all-trans-retinoic acid [PMID 23903816]; asbestos [PMID 21563230]; cadmium atom [PMID 22562489]; cadmium dichloride [PMID 20145152]; cyclosporin A [PMID 27989131]; formaldehyde [PMID 21147603]; hydrogen peroxide [PMID 26339600]; manganese(II) chloride [PMID 28986288]; progesterone [PMID 30328349]; quercetin [PMID 25896587]; rifampicin [PMID 24552687]; sodium arsenite [PMID 24431212].